MNXR193672: reaction in the MetaNetX namespace

Reaction: acetyl-CoA (MNXM1104266) + Wieland-Gumlich aldehyde (MNXM1132732) + H2O (WATER) = prestrychnine (MNXM1132733) + CoA (MNXM727276)
Mass and charge balanced.
EC numbers: 2.3.3

The same reaction in each source database:
- MetaCyc RXN-22116: Wieland-Gumlich aldehyde + acetyl-CoA + H2O => prestrychnine + coenzyme A
